FPS1 (SGD:S000003966)
Organism: Saccharomyces cerevisiae S288C
Type: Gene Ontology causal activity model

Annotated activities:
- FPS1 has glycerol channel activity [mutant phenotype: PMID 22593571]
- FPS1 has glycerol transmembrane transporter activity [direct assay: PMID 8550015]
- FPS1 acts in glycerol transmembrane transport [mutant phenotype: PMID 23475614]
- FPS1 acts in polyol transmembrane transport [mutant phenotype: PMID 23475614]
- FPS1 acts in acetate transport [mutant phenotype: PMID 17620418]
- FPS1 acts in conjugation with cellular fusion [mutant phenotype: PMID 9281576]
- FPS1 acts in arsenite transport [mutant phenotype: PMID 20026328]
Other statements:
- FPS1 (located in cell periphery) [high throughput direct assay: PMID 26928762]
- FPS1 (located in cytoplasm) [high throughput direct assay: PMID 11914276]
- FPS1 (located in fungal-type vacuole) [high throughput direct assay: PMID 26928762]
- FPS1 (located in plasma membrane) [high throughput direct assay: PMID 11914276]